hp26695 (BioModels MODEL2404260001): beta-Alanine metabolism
Organism: an unnamed organism
3 reactions and 3 genes.
The model assigns no subsystems; reactions are grouped by the KEGG pathway of their KEGG reaction, so a group may be only a fragment of its pathway.

1. Aspartate 1-decarboxylase (ASP1DC), EC 4.1.1.11, 4.1.1.15
   L-Aspartate + H+ => Beta-Alanine + CO2  (cytosol)
   Genes: panD [HP0034]

2. Pantothenate synthase (PANTS), EC 6.3.2.1
   Beta-Alanine + ATP C10H12N5O13P3 + (R)-Pantoate => AMP + 2 H+ + (R)-Pantothenate + Diphosphate  (cytosol)
   Genes: panC [HP0006]

3. Spermine synthase (SPRMS), EC 2.5.1.16, 2.5.1.22
   S-Adenosylmethioninamine + Spermidine => Spermine + 5-Methylthioadenosine + H+  (cytosol)
   Genes: speE [HP0832]